Reactions and enzymes of one metabolic pathway
- methanol dehydrogenase (nicotinoprotein) (EC 1.1.99.37): methanol + mycofactocinone = formaldehyde + mycofactocinol
   note: natural substrates
   ids: MetaCyc RXN-11451
Gene names in square brackets are Swiss-Prot proteins with that EC number.

Pathway: methanol oxidation to formaldehyde III (MetaCyc pathway; reactions matched in BKMS-react)